L-arginine degradation VI (arginase 2 pathway)

Organism: Arabidopsis thaliana
Source: AraCyc 15.0

Reactions in order:
1. H2O + L-arginine => urea + L-ornithine (EC 3.5.3.1; ARGINASE-RXN)
   enzyme: arginase, encoded by ARGAH2 (AT4G08900.1); evidence: experimental, PMID 7770544, 7770520. Note: The cDNA encoding arginase (EC 3.5.3.1) has been identified in Arabidopsis thaliana. Its molecular function of catalyzing the hydrolysis of L-arginine to form urea and L-ornithine has bee confirmed by functional complementation of an arginase-deficient yeast mutant. It has been suggested that the enzyme is involved in the mobilization of storage protein nitrogen [PMID 7770544]. The relationship of this urea cycle enzyme with the urea degradation has been demonstrated by the inhibition of urease which resulted in the accumulation of urea due to the metabolic activity of arginase [PMID 7770520].
   enzyme: arginase, encoded by ARGAH1 (AT4G08870.1); evidence: experimental, PMID 18425591
   enzyme: arginase, encoded by ARGAH2 (AT4G08900.1); evidence: experimental, PMID 7770544
2. L-ornithine + 2-oxoglutarate <=> L-glutamate + L-glutamate-5-semialdehyde (EC 2.6.1.13; ORNITHINE-GLU-AMINOTRANSFERASE-RXN)
   no enzyme is linked to this step in the database
3. L-glutamate-5-semialdehyde <=> H+ + H2O + (S)-1-pyrroline-5-carboxylate (SPONTPRO-RXN; spontaneous)
   part of the overall reaction (S)-1-pyrroline-5-carboxylate + NAD+ + 2 H2O => H+ + L-glutamate + NADH
   enzyme: 1-pyrroline-5-carboxylate dehydrogenase, encoded by AT5G62530.1; located in mitochondrion; evidence: computational
4. NAD(P)H + (S)-1-pyrroline-5-carboxylate + 2 H+ => L-proline + NAD(P)+ (EC 1.5.1.2; PYRROLINECARBREDUCT-RXN)
   enzyme: pyrroline-5-carboxylate reductase, encoded by P5C1 (AT5G14800.1); evidence: computational, experimental, PMID 8022935

Genes (5): ARGAH1, ARGAH2, ALDH12A1, P5CR, DELTA-OAT

Identifier: ARG-PRO-PWY
Synonyms: L-proline biosynthesis from arginine; proline biosynthesis from arginine
Pathway class: L-arginine Degradation; L-proline Biosynthesis
Evidence: experimental
References: PMID 10787060, 9576796, 8022935

Summary:
In AraCyc: The existence of this pathway in Arabidopsis is supported by literature evidence. Arabidopsis enzymes were found for each step of this pathway, suggesting its existence in this organism. However the pathway as it is presented remains to be confirmed. The computational assignment of enzymes and genes to the pathway remains to be validated. In the meantime, more information on curated enzymes from other species can be obtained by clicking on the pathway unification link to MetaCyc (see below).
